Organism: Bradyrhizobium sp. (strain BTAi1 / ATCC BAA-1182)

Sub-pathway: (S)-tetrahydrodipicolinate from L-aspartate
Step 4 of 4: 4-hydroxy-tetrahydrodipicolinate reductase, gene dapB (BBta_0197), UniProt A5E8K0, EC 1.17.1.8
  (S)-2,3,4,5-tetrahydrodipicolinate + NAD(+) + H2O = (2S,4S)-4-hydroxy-2,3,4,5-tetrahydrodipicolinate + NADH + H(+) [RHEA:35323]
  (S)-2,3,4,5-tetrahydrodipicolinate + NADP(+) + H2O = (2S,4S)-4-hydroxy-2,3,4,5-tetrahydrodipicolinate + NADPH + H(+) [RHEA:35331]
  Location: Cytoplasm
  Function: Catalyzes the conversion of 4-hydroxy-tetrahydrodipicolinate (HTPA) to tetrahydrodipicolinate.
  Evidence for the pathway: by sequence model

Sub-pathway: LL-2,6-diaminopimelate from (S)-tetrahydrodipicolinate (succinylase route)
Step 1 of 3: 2,3,4,5-tetrahydropyridine-2,6-dicarboxylate N-succinyltransferase, gene dapD (BBta_7332), UniProt A5ESQ2, EC 2.3.1.117
  (S)-2,3,4,5-tetrahydrodipicolinate + succinyl-CoA + H2O = (S)-2-succinylamino-6-oxoheptanedioate + CoA [RHEA:17325]
  Location: Cytoplasm
  Evidence for the pathway: by sequence model
Step 3 of 3: Succinyl-diaminopimelate desuccinylase, gene dapE (BBta_7333), UniProt A5ESQ3, EC 3.5.1.18
  N-succinyl-(2S,6S)-2,6-diaminopimelate + H2O = (2S,6S)-2,6-diaminopimelate + succinate [RHEA:22608]
  Cofactors: Zn(2+), Co(2+)
  Function: Catalyzes the hydrolysis of N-succinyl-L,L-diaminopimelic acid (SDAP), forming succinate and LL-2,6-diaminopimelate (DAP), an intermediate involved in the bacterial biosynthesis of lysine and meso-diaminopimelic acid, an essential component of bacterial cell walls.
  Evidence for the pathway: by sequence model

Sub-pathway: DL-2,6-diaminopimelate from LL-2,6-diaminopimelate
Step 1 of 1: Diaminopimelate epimerase, gene dapF (BBta_0372), UniProt A5E915, EC 5.1.1.7
  (2S,6S)-2,6-diaminopimelate = meso-2,6-diaminopimelate [RHEA:15393]
  Location: Cytoplasm
  Function: Catalyzes the stereoinversion of LL-2,6-diaminopimelate (L,L-DAP) to meso-diaminopimelate (meso-DAP), a precursor of L-lysine and an essential component of the bacterial peptidoglycan.
  Evidence for the pathway: by sequence model

Pathway: L-lysine biosynthesis via DAP pathway (amino-acid biosynthesis) in Bradyrhizobium sp. (strain BTAi1 / ATCC BAA-1182).
